Reactions and enzymes of one metabolic pathway
- pyridoxal 5'-phosphate synthase (glutamine hydrolysing) (EC 4.3.3.6) [Saccharomyces cerevisiae S288C SNO1, SNO2, SNO3, SNZ1, SNZ2, SNZ3; Arabidopsis thaliana PDX11, PDX13, PDX2; Bacillus subtilis subsp. subtilis str. 168 pdxS, pdxT]: aldehydo-D-ribose 5-phosphate + D-glyceraldehyde 3-phosphate + L-glutamine = pyridoxal 5'-phosphate + L-glutamate + phosphate + H2O + H+
   note: natural substrates
   ids: MetaCyc RXN-11322
Gene names in square brackets are Swiss-Prot proteins with that EC number.

Pathway: pyridoxal 5'-phosphate biosynthesis II (MetaCyc pathway; reactions matched in BKMS-react)